Equation: (S)-2-amino-6-oxohexanoate + NADP(+) + H2O = L-2-aminoadipate + NADPH + 2 H(+)
Left side:
- (S)-2-amino-6-oxohexanoate [L-allysine zwitterion]: CHEBI:58321; formula C6H11NO3, charge 0; SMILES [NH3+][C@@H](CCCC=O)C(=O)[O-]
- NADP(+) [NADP(3−)]: CHEBI:58349; formula C21H25N7O17P3, charge -3; SMILES NC(=O)c1ccc[n+]([C@@H]2O[C@H](COP(=O)([O-])OP(=O)([O-])OC[C@H]3O[C@@H](n4cnc5c(N)ncnc54)[C@H](OP(=O)([O-])[O-])[C@@H]3O)[C@@H](O)[C@H]2O)c1
- H2O [water]: CHEBI:15377; formula H2O, charge 0; SMILES O
Right side:
- L-2-aminoadipate [L-2-aminoadipate(1−)]: CHEBI:58672; formula C6H10NO4, charge -1; SMILES [NH3+][C@@H](CCCC(=O)[O-])C(=O)[O-]
- NADPH [NADPH(4−)]: CHEBI:57783; formula C21H26N7O17P3, charge -4; SMILES NC(=O)C1=CN([C@@H]2O[C@H](COP(=O)([O-])OP(=O)([O-])OC[C@H]3O[C@@H](n4cnc5c(N)ncnc54)[C@H](OP(=O)([O-])[O-])[C@@H]3O)[C@@H](O)[C@H]2O)C=CC1
- 2 x H(+) [hydron]: CHEBI:15378; formula H, charge 1; SMILES [H+]
Reaction SMILES (left to right): [H]C(=O)CCC[C@H]([NH3+])C(=O)[O-].NC(=O)C1=CC=C[N+]([C@@H]2O[C@H](COP(=O)([O-])OP(=O)([O-])OC[C@H]3O[C@@H](N4C=NC5=C4N=CN=C5N)[C@H](OP(=O)([O-])[O-])[C@@H]3O)[C@@H](O)[C@H]2O)=C1.[H]O[H]>>[NH3+][C@@H](CCCC(=O)[O-])C(=O)[O-].NC(=O)C1=CN([C@@H]2O[C@H](COP(=O)([O-])OP(=O)([O-])OC[C@H]3O[C@@H](N4C=NC5=C4N=CN=C5N)[C@H](OP(=O)([O-])[O-])[C@@H]3O)[C@@H](O)[C@H]2O)C=CC1.[H+].[H+]
Status: approved, chemically balanced.
Specific form of: an aldehyde + NADP(+) + H2O = a carboxylate + NADPH + 2 H(+) (RHEA:11888)

Enzymes curated in Swiss-Prot (8 proteins, 8 organisms):
- Acanthopagrus schlegelii (Black porgy): aldh7a1 (P83402; experimental; PMID:11959129)
- Ctenopharyngodon idella (Grass carp) (Leuciscus idella): aldh7a1 (P84463; experimental; PMID:14602152)
- Saccharomyces cerevisiae (strain ATCC 204508 / S288c) (Baker's yeast): LYS2 (P07702; experimental; PMID:10320345)
- Candida albicans (Yeast): LYS2 (Q12572; by similarity)
- Candida glabrata (strain ATCC 2001 / BCRC 20586 / JCM 3761 / NBRC 0622 / NRRL Y-65 / CBS 138) (Yeast) (Nakaseomyces glabratus): LYS2 (Q6FMI5; by similarity)
- Eremothecium gossypii (strain ATCC 10895 / CBS 109.51 / FGSC 9923 / NRRL Y-1056) (Yeast) (Ashbya gossypii): LYS2 (Q75BB3; by similarity)
- Penicillium chrysogenum (Penicillium notatum): lys2 (O74298; by similarity)
- Schizosaccharomyces pombe (strain 972 / ATCC 24843) (Fission yeast): lys1 (P40976; by similarity)

Literature: PMID:10320345, PMID:4285660, PMID:11098140

Enzyme classification: EC 1.2.1.31, L-aminoadipate-semialdehyde dehydrogenase
Gene Ontology function: GO:0004043 L-aminoadipate-semialdehyde dehydrogenase [NAD(P)+] activity
Cross-references: MetaCyc 1.2.1.31-RXN; KEGG R03103
Comment: Multi-step reaction: RHEA:25121 and RHEA:49480.
Rhea entry RHEA:12304.
